Pathway figure: Signaling pathway analysis between CKS1B and PKMYT1; ATR-Chk1-Cdc25 signaling pathway involved in PKMYT1 during the cell cycle
Paper: CKS1B as a potential target for prognostic assessment and intervention in pancreatic cancer and its role in abnormal proliferation and cellular phenotype through mediation of cell cycle signaling pathways. Yuzhu Tang, et al. Saudi Med J. 2024 Feb;45(2). PMC11115417, F6
Automatic matches of the figure's words to Homo sapiens gene names (unchecked): MIR150, ATR, ANTXR1, MMAB, SERPINA2, CHKB, CDC25C, RASGRF1, CDC25A, CDC25B, CDK1, POLD1, CCNB1, WARS1

Caption: - Signaling pathway analysis between CKS1B and PKMYT1; ATR-Chk1-Cdc25 signaling pathway involved in PKMYT1 during the cell cycle. CKS1B: cell cycle protein-dependent kinase regulatory subunit 1B, PAAD: pancreatic adenocarcinoma
